Ankrah2021 - Genome scale metabolic model of Drosophila gut microbe Acetobacter tropicalis (BioModels MODEL2002040004): Carotenoid biosynthesis
Organism: Acetobacter tropicalis
2 reactions and 4 genes.

reaction | equation | compartment | EC | gene rule | PMID
Geranylgeranyltransferase (CHO) | 2 Geranylgeranyl diphosphate => Diphosphate + Prephytoene diphosphate | cytoplasm | 2.5.1.32 | AtDm6_3568 or AtDm6_3570 or AtDm6_3571 or AtDm6_2438 | -
PPHTDK | Prephytoene diphosphate => Phytoene + Diphosphate | cytoplasm | 2.5.1.32 | AtDm6_3568 or AtDm6_3570 or AtDm6_3571 or AtDm6_2438 | -

Genes: AtDm6_3568, AtDm6_3570, AtDm6_3571, AtDm6_2438